SC, seed
Arabidopsis thaliana, GreenCells

Tissue: seed

Markers from single-cell data (lncRNA) (47):
- STRG.8675
- AT5G04925 (ncRNA)
- AT5G02335 (ncRNA)
- AT4G05965 (ncRNA)
- STRG.13025
- AT1G04287 (ncRNA)
- AT2G09530 (ncRNA)
- AT1G08553 (ncRNA)
- AT2G04575 (ncRNA)
- AT2G04645 (ncRNA)
- STRG.13105
- AT1G05317 (ncRNA)
- AT1G06217 (ncRNA)
- AT4G06835 (ncRNA)
- ATHA_LNC000596
- AT2G42835 (ncRNA)
- AT2G19582 (ncRNA)
- STRG.20224
- ATHA_LNC000327
- AT1G08087 (ncRNA)
- AT1G06083 (ncRNA)
- ATHA_LNC000400
- ATHA_LNC000177
- STRG.12724
- ATHA_LNC000714
- STRG.7588
- STRG.9305
- STRG.10034
- ATHA_LNC000597
- STRG.3871
- STRG.13837
- AT3G08065 (ncRNA)
- AT1G04247 (ncRNA)
- AT5G01175 (ncRNA)
- AT3G08595 (ncRNA)
- AT3G09155 (ncRNA)
- STRG.20528
- AT5G03025 (ncRNA)
- AT3G05395 (ncRNA)
- AT1G76878 (ncRNA)
- AT1G26208 (ncRNA)
- AT1G09823 (ncRNA)
- AT5G09675 (ncRNA)
- AT2G08955 (ncRNA)
- AT5G02125 (ncRNA)
- AT2G06655 (ncRNA)
- AT2G19572 (ncRNA)
